CCR7 (chemokine (C-C motif) receptor 7)
Signalling relations curated in SPIKE. Organism: Homo sapiens.

- Member of: Rhodopsin-gamma (family)
- Interacts with: CCL21 (IP) [PMID 16713569]